EC 2.1.1.B43: tRNA (cytosine49-C5)-methyltransferase (BRENDA)
Reaction: S-adenosyl-L-methionine + cytosine49 in tRNA = S-adenosyl-L-homocysteine + 5-methylcytosine49 in tRNA
Class: Transferases > Transferring one-carbon groups > Methyltransferases
Synonyms: PAB1946
MetaCyc pathways: tRNA methylation (yeast)

Auxilien, S.; El Khadali, F.; Rasmussen, A.; Douthwaite, S.; Grosjean, H. Archease from Pyrococcus abyssi improves substrate specificity and solubility of a tRNA m5C methyltransferase (2007), J. Biol. Chem., 282, 18711-18721.
Organisms: Pyrococcus abyssi
Protein: PYRAB06230 (Q9V106)
Substrates and products: S-adenosyl-L-methionine + cytosine49 in tRNA -> S-adenosyl-L-homocysteine + 5-methylcytosine49 in tRNA (tRNAASp. In vitro, the purified recombinant methyltransferase catalyzes 5-methylcytosine formation at several cytosines within tRNAs with preference for C49. When tRNA is incubated with the PAB1947 enzyme at 50°C instead of 80°C, methylation becomes more specific for the 4751 sequence. Addition of archease to the methylation reactions with Pyrococcus abyssi tRNAAsp at 80°C increases modification within the oligonucleotide ACCCG that contains cytidine49, while reducing modification at unspecific sites. The unstructured poly(C)RNA is effectively methylated at 50°C, with most of the tritiated label from the methyl donor becoming incorporated into the RNA. However, when the recombinant PAB1947 enzyme is substituted with a Pyrococcus abyssi cell extract, no methylation of the poly(C) RNA occurs)
Activators (+): archaease (in vitro, the purified recombinant methyltransferase catalyzes 5-methylcytosine formation at several cytosines within tRNAs with preference for C49. The specificity of the methyltransferase is increased by the archease. In solution, the archease exists as a monomer, trimer, and hexamer. Only the oligomeric states bind the methyltransferase and prevent its aggregation, in addition to hindering dimerization of the methyltransferase-tRNA complex)
Subunits: x * 35747, calculated from sequence
Molecular weight: 35747 Da (x * 35747, calculated from sequence); 35750 Da (calculated from sequence)
Names used: PAB1946